MNXR177639: RXN0-2601.c

Reaction: a pyrimidine base lesion in DNA = DNA-containing-a-Apyrimidinic-Sites
Not balanced or not checked.
EC numbers: 4.2.99.18 (DNA-(apurinic or apyrimidinic site) lyase)

The same reaction in each source database:
- ModelSEED rxn26016 (RXN0-2601.c): Damaged-DNA-Pyrimidine = DNA-containing-a-Apyrimidinic-Sites
